A KEGG ortholog group

Pathways
- Protein digestion and absorption (map04974)

Functional classification
- KEGG Orthology (KO) > Brite Hierarchies > Protein families: metabolism > Peptidases and inhibitors
- Peptidases and inhibitors > Peptidase inhibitors > Family I2: Kunitz - BPTI family

The ortholog described above: collagen type XXVIII alpha
KEGG ortholog K23619
Symbol: COL28A

Genes in model organisms
- Homo sapiens (human): COL28A1
- Mus musculus (house mouse): Col28a1
- Rattus norvegicus (rat): Col28a1
- Danio rerio (zebrafish): col28a2b, col28a2a, col28a1b, col28a1a

Cross-references
- GO: 0030020

References
- Veit G et al. Collagen XXVIII, a novel von Willebrand factor A domain-containing protein with many imperfections in the collagenous domain. J Biol Chem 281:3494-504 (2006) doi:10.1074/jbc.M509333200
